Development of ocular surface ectodermal cell lineages from human induced pluripotent stem cells
Ocular surface ectoderm instigated by WNT inhibition and BMP4. Yuki Kobayashi, et al. Stem Cell Res. 2020 Jul;46:101868. PMC7347012, Fig. 6

Development of ocular surface ectodermal cell lineages from human induced pluripotent stem cells. (A) Schematic representation of in vivo and in vitro of eye development with BMP and WNT signaling pathways. The upper diagram shows an early optic vesicle stage at mouse embryonic stage E8.5, whereas the bottom diagram shows a pre-SEAM structure at 10 days of hiPSC differentiation. Gene expression patterns and cell lineages in the central, paracentral and peripheral zones in a pre-SEAM correlate to mouse E8.5 are indicated by black arrows based on the results of A. D, dorsal; V, ventral. (B) Schematic image of eye related organ development. The dotted lines indicate our findings that WNT inhibition and BMP signaling trigger corneal epithelial commitment. The red arrows indicate the newly proposed signaling pathway.

Possible Homo sapiens genes, matched automatically to the figure's text: BMP4, SFRP2, DKK1, PAX6
